MNXR198261: UDP-glucose:betanidin 6-O-beta-D-glucosyltransferase

Reaction: UDP + Gomphrenin-I + H(+) = UDP-alpha-D-glucose + Betanidin
Mass and charge balanced.
Compounds:
- UDP (MNXM1102128; chebi:58223), C9H11N2O12P2, charge -3, SMILES O=C1C=CN([C@@H]2O[C@H](COP(=O)([O-])OP(=O)([O-])[O-])[C@@H](O)[C@H]2O)C(=O)N1
- Gomphrenin-I (MNXM1372474; chebi:5518), C24H26N2O13, charge 0, SMILES O=C(O)C1=C/C(=C/C=[N+]2/C3=CC(O[C@@H]4O[C@H](CO)[C@@H](O)[C@H](O)[C@H]4O)=C(O)C=C3C[C@H]2C(=O)[O-])C[C@@H](C(=O)O)N1
- H(+) (MNXM1; mnx:PROTON), H, charge 1, SMILES [H+]
- UDP-alpha-D-glucose (MNXM1364019; chebi:58885), C15H22N2O17P2, charge -2, SMILES O=C1C=CN([C@@H]2O[C@H](COP(=O)([O-])OP(=O)([O-])O[C@H]3O[C@H](CO)[C@@H](O)[C@H](O)[C@H]3O)[C@@H](O)[C@H]2O)C(=O)N1
- Betanidin (MNXM1371737; keggC:C08539), C18H16N2O8, charge 0, SMILES O=C(O)C1=C/C(=C/C=[N+]2/C3=CC(O)=C(O)C=C3C[C@H]2C(=O)[O-])C[C@@H](C(=O)O)N1
EC numbers: 2.4.1; 2.4.1.-

The same reaction in each source database:
- KEGG R08830 (UDP-glucose:betanidin 6-O-beta-D-glucosyltransferase): Betanidin + UDP-glucose <=> Gomphrenin-I + UDP
- MetaCyc RXN-8480: UDP-alpha-D-glucose + betanidin => H+ + gomphrenin I + UDP
